Pathway figure: Follistatin-Like 3 Enhances Invasion and Metastasis via Beta-Catenin-Mediated EMT and Aerobic Glycolysis in Colorectal Cancer
Paper: Follistatin-Like 3 Enhances Invasion and Metastasis via β-Catenin-Mediated EMT and Aerobic Glycolysis in Colorectal Cancer. Yuqiang Li, et al. Front Cell Dev Biol. 2021;9:660159. PMC8355564, F7
Automatic matches of the figure's words to Mus musculus gene names (unchecked): Fstl3, ci, Ctnnb1

Caption: The Cartoon: The activation of HIPPO/YAP1 can induce FSTL3 expression, which then promotes EMT and enhanced aerobic glycolysis to affect invasion, migration and metastasis formation of CRC cells by activating the Wnt/β-Catenin pathway. FSTL3 serves as a bridging molecule in the crosstalk between HIPPO/YAP1 and Wnt/β-Catenin pathways and is a crucial regulatory factor of the molecular mechanisms governed by Wnt/β-Catenin in CRC.
